Apol9a, apolipoprotein L 9a (Rattus norvegicus)

Lipid-related gene in the LIPID MAPS Proteome Database (LMP013612). Gene ID 503164. UniProt Q5XIB6.

Alternate names: apolipoprotein L 9a;
Map Location: 7q34
Reactome pathways: Binding and Uptake of Ligands by Scavenger Receptors; Scavenging of heme from plasma
GO function: lipid binding (IEA)
GO process: lipid transport (IEA); lipoprotein metabolic process (IEA)
GO component: extracellular region (IEA)
Domains: Apolipoprotein L